BSC5 (SGD:S000005352)
GO-CAM causal activity model. Organism: Saccharomyces cerevisiae S288C.

Annotated activities:
- BSC5 has no recorded molecular function [no data found: GO_REF:0000015]
- BSC5 acts in regulation of translational fidelity [mutant phenotype: PMID 38534408]
Other statements:
- BSC5 has no recorded location [no data found: GO_REF:0000015]